Reaction: 2 H+ + O2 + N-Acetylneuraminate + 2 Ferrocytochrome b5 <-> H2O + 2 Ferricytochrome b5 + N-Glycoloyl-neuraminate (SABIO-RK)